Glucocorticoid Receptor Agonist, Activation leads to Repressed expression of steroidogenic enzymes
Key event relationship 1646, AOP-Wiki
Upstream event: Glucocorticoid Receptor Agonist, Activation
Downstream event: Repressed expression of steroidogenic enzymes

Part of:
- Glucocorticoid Receptor (GR) Mediated Adult Leydig Cell Dysfunction Leading to Decreased Male Fertility (AOP 64)